Pathway figure: Schematic diagram of various immune responses induced by particulate vaccine system
Paper: Needle-Free Immunization with Chitosan-Based Systems. Bijay Singh, et al. Int J Mol Sci. 2018 Nov;19(11):3639. PMC6274840, F3
Text mining of the figure suggests these Homo sapiens genes: TNF

Caption: Schematic diagram of various immune responses induced by particulate vaccine system. Upon encounter with an antigen, B cells convert themselves to antibody secreting plasma cells that produce antibodies for excreting the pathogens to mucosal surfaces (mucosal response) whereas dendritic cells (DCs) present the antigen via major histocompatibility complex (MHC) class I and class II molecules to CD8+ and CD4+ T-cells. Activation pathway of CD8+ T cells and CD4+ Th1 cells produces cytotoxic T lymphocytes (CTL) and activated macrophages that kill intracellular pathogens or infected cells (cellular response) while activation pathway of CD4+ Th2 cells produces activated B lymphocytes that secrete antibodies for neutralization of extracellular pathogens (humoral response) (Reprinted with permission from Ref. []).
